Pathway figure: Phosphatase and tensin homolog (PTEN) signaling pathway
Paper: Exploring Genomic Variants Related to Residual Feed Intake in Local and Commercial Chickens by Whole Genomic Resequencing. Jie Liu, et al. Genes (Basel). 2018 Feb;9(2):57. PMC5852553, F4
Possible Homo sapiens genes, matched automatically to the figure's text: GRB2, CBL, PTEN, BAD

Caption: Phosphatase and tensin homolog (PTEN) signaling pathway enriched in Beijing-You chickens. Pink symbols show the genes found in the current study, while white symbols indicate genes that are functionally associated.
